Working model of Alpha-KG-induced pyroptosis
The metabolite α-KG induces GSDMC-dependent pyroptosis through death receptor 6-activated caspase-8. Jia-yuan Zhang, et al. Cell Res. 2021 Sep;31(9):980-997. PMC8410789, F8

Under acidic environment, the metabolic enzyme MDH1 promiscuously catalyzes the conversion of α-KG to L-2HG, which then boosts ROS level. This signal is responded by the plasma membrane-localized death receptor DR6 by inducing the oxidation of DR6. Oxidized DR6 internalizes into the cytosol, and then recruits both pro-caspase-8 and GSDMC to the DR6 receptosome, in which active caspase-8 cleaves GSDMC, thereby inducing pyroptosis. This story demonstrates a novel pathway from ROS-initiated DR6 endocytosis to caspase-8-cleaved GSDMC for pyroptosis induction.

Automatic matches of the figure's words to Homo sapiens gene names (unchecked): MDH1, CASP8, GSDMC
Automatic matches of the figure's words to Mus musculus gene names (unchecked): Mdh1, Casp8, Gsdmc, H20
